TTI1 (Homo sapiens): relations recorded in Comparative Toxicogenomics Database
This database curates links between chemicals and genes. Its gene-to-gene pairs are inferred by rule, often only because both genes are linked to the same chemical, so the cited papers may not show a direct effect.

TTI1 has its expression controlled by INS [PMID 28628672].
TTI1 has its state changed by OGA.
TTI1 is affected by 3-isobutyl-1-methyl-7H-xanthine [PMID 28628672]; 4,4'-sulfonyldiphenol [PMID 28628672]; all-trans-retinoic acid [PMID 33167477]; bisphenol A [PMID 32981897]; cadmium atom [PMID 35301059]; cobalt dichloride [PMID 19376846]; cyclosporin A [PMID 25562108]; dexamethasone [PMID 28628672]; doxorubicin [PMID 29803840]; enzyme inhibitor [PMID 23301498]; indometacin [PMID 28628672]; ivermectin [PMID 32959892]; paracetamol [PMID 22230336]; sodium arsenite [PMID 33939924].
TTI1 is in a complex with CAPRIN1.